tdcA regulon
Escherichia coli K-12 MG1655, CoryneRegNet 7

Regulator gene: b3118, DNA-binding transcriptional activator TdcA

Activated targets (7):
Operon starting at b3118
  - tdcA (b3118), DNA-binding transcriptional activator TdcA: site ATAACCATATTTTAT, experimental (RegulonDB)
  - tdcE (b3114), 2-oxobutanoate formate-lyase/pyruvate formate-lyase 4: experimental (RegulonDB)
  - tdcC (b3116), threonine/serine:H(+) symporter TdcC: experimental (RegulonDB)
  - tdcF (b3113), putative enamine/imine deaminase: experimental (RegulonDB)
  - tdcD (b3115), propionate kinase: experimental (RegulonDB)
  - tdcB (b3117), catabolic threonine dehydratase: experimental (RegulonDB)
  - tdcG (b4471), L-serine deaminase III: experimental (RegulonDB)
